Drug: Amylocaine (BAN)
KEGG drug D07454

Properties:
- Formula: C14H21NO2
- Exact mass: 235.1572
- Mol weight: 235.32

Efficacy:
- Anesthetic (local)

Comment:
- Same as: C14169
- Chemical structure group: DG01247

Cross-references:
- CAS: 644-26-8
- PubChem: 51091785
- LigandBox: D07454
- NIKKAJI: J13.802I
